Candidate Homo sapiens genes, from OCR of the figure and alias matching: ACAT2

Caption: DEGs in sterol skeleton biosynthesis in F. taipaiensis. A. Expression profiles of DEGs in bulb and leaf tissues within cycloartenol biosynthetic pathway. Horizontal rows represent individual UniGenes, and vertical columns represent each sampled point. Gene expression data were normalized using the Z-score method, with color intensity reflecting relative expression levels, red indicates high expressed genes and blue indicates low expressed genes. B. Expression profiles of additional genes involved in sterol skeleton biosynthesis. Genes are listed from top to bottom: FrtSMO1 (sterol methyltransferase 1), FrtSMO1-1, FrtSMO2, FrtSMO2-2, FrtCPI (cyclopropane fatty acid synthase), FrtSMT1 (sterol methyltransferase 1), FrtSMT1-1, FrtCYP51 (cytochrome P450 51), FrtC14R (farnesyl kinase), Frt8,7-SI (Δ8-Δ7 isomerase), FrtDWF7 (de-etiolated 2), FrtDWF5 (brassinosteroid synthase), FrtSSR1 (sterol side-chain reductase 1 isoform 1), Frt SSR2
Paper: Integrated metabolomics and transcriptomics investigate the bulb-specific biosynthesis of medicinal steroidal alkaloids in Fritillaria taipaiensis. Jiaqi Guo, et al. BMC Plant Biol. 2026;26(NA). PMC13059530, F4
Pathway figure: DEGs in sterol skeleton biosynthesis in F
